CDK15 (cyclin-dependent kinase 15)
Signalling relations curated in SPIKE. Organism: Homo sapiens.

- Interacts with: CDK2 (Y2H) [PMID 17145710, 17353931]